tetraacyldisaccharide 4'-kinase (Tetraacyldisaccharide 4'-kinase, lpxK, UniProt P27300)

Organism: Escherichia coli K-12
EC: 2.7.1.130

Function
Involved in ATP binding. Transfers the gamma-phosphate of ATP to the 4'-position of a tetraacyldisaccharide 1-phosphate intermediate (termed DS-1- P) to form tetraacyldisaccharide 1,4'-bis-phosphate (lipid IVA).

Reactions catalysed
lipid A disaccharide 	 + Adenosine triphosphate => Adenosine diphosphate + Hydrogen Ion + lipid IVA